# KMT5A (lysine methyltransferase 5A)

Organism: Homo sapiens
Source: iPTMnet

Substrates (methylation sites) (1):
- TP53 (tumor protein p53): K382 (UniProt); PMID 17707234
